Regulon: PirR regulon
Species: Synechococcus sp. PCC 7002
Database: RegPrecise 3
Biological process: Salt stress response
Regulator family: LysR
Regulator locus tag: SYNPCC7002_A2718
Regulog: PirR - Cyanobacteria
Regulator type: Transcription factor
Regulation mode: repressor
Size: 2 genes in 2 operons
Method: comparative genomics reconstruction; positions are relative to the first gene's start codon

Regulated operons:
- pirA. Sites: TTGTTTCTTTTTGAGATACAT at -115 (score 5.3); TTGTCTTTTATTTGGCGGCAA at -74 (score 5.1). Genes: pirA (SYNPCC7002_A2717): Pirin-like protein.
- pirR. Sites: TTGCCGCCAAATAAAAGACAA at -143 (score 5.1); ATGTATCTCAAAAAGAAACAA at -102 (score 5.3). Genes: pirR (SYNPCC7002_A2718): Salt stress response transcriptional regulator, LysR family.
